Organism: Shigella flexneri

Sub-pathway: L-asparagine from L-aspartate (ammonia route)
Step 1 of 1: Aspartate--ammonia ligase, gene asnA (SF3824), UniProt Q83PJ4, EC 6.3.1.1
  L-aspartate + NH4(+) + ATP = L-asparagine + AMP + diphosphate + H(+) [RHEA:11372]
  Location: Cytoplasm
  Evidence for the pathway: by sequence model

Pathway: L-asparagine biosynthesis (amino-acid biosynthesis) in Shigella flexneri.
